Pathway: UMP biosynthesis via salvage pathway
Organism: Haemophilus ducreyi (strain 35000HP / ATCC 700724)

Class: Pyrimidine metabolism

Sub-pathway: UMP from uracil
Step 1 of 1: Uracil phosphoribosyltransferase, gene upp (HD_1178), UniProt Q7VM34, EC 2.4.2.9
  UMP + diphosphate = 5-phospho-alpha-D-ribose 1-diphosphate + uracil [RHEA:13017]
  Cofactors: Mg(2+)
  Regulation: Allosterically activated by GTP.
  Evidence for the pathway: by sequence model

Sub-pathway: UMP from uridine
Step 1 of 1: Uridine kinase, gene udk (HD_1660), UniProt Q7VL27, EC 2.7.1.48
  uridine + ATP = UMP + ADP + H(+) [RHEA:16825]
  cytidine + ATP = CMP + ADP + H(+) [RHEA:24674]
  Location: Cytoplasm
  Evidence for the pathway: by sequence model
